# sterol,reduced ferredoxin:oxygen oxidoreductase (14-methyl cleaving)
KEGG reaction R12317

Equation:
14alpha-Methylsteroid + 6 Reduced ferredoxin + 6 H+ + 3 Oxygen <=> Delta14-Steroid + Formate + 6 Oxidized ferredoxin + 4 H2O

Compounds:
H2O (C00001, H2O)
Oxygen (C00007, O2)
Formate (C00058, CH2O2)
H+ (C00080, H)
Reduced ferredoxin (C00138)
Oxidized ferredoxin (C00139)
14alpha-Methylsteroid (C21918, C20H34)
Delta14-Steroid (C21919, C19H30)

Enzymes:
sterol 14alpha-demethylase (ferredoxin) (EC 1.14.15.36)

Comment:
three-step reaction (see R12318+R12321+R12322)

Cross-references:
RHEA: 56755
